Cxcl2 (MGI:MGI:1340094)
Organism: Mus musculus
Type: Gene Ontology causal activity model

Other statements:
- Cxcl2 (located in extracellular region (part of brain)) [direct assay: PMID 16239543]
- Cxcl2 (located in extracellular region (part of keratinocyte)) [direct assay: PMID 21148126]
- Cxcl2 (located in extracellular region (part of peritoneal fluid)) [direct assay: PMID 12055258]
- Cxcl2 (located in extracellular region) [direct assay: PMID 25084278]